Comprehensive Analysis on Prognosis and Immune Infiltration of Lysyl Oxidase Family Members in Pancreatic Adenocarcinoma With Experimental Verification
Comprehensive Analysis on Prognosis and Immune Infiltration of Lysyl Oxidase Family Members in Pancreatic Adenocarcinoma With Experimental Verification. Chao Jiang, et al. Front Mol Biosci. 2022;9:778857. PMC9010946, F9

Positional relationship of LOXs co-expressed genes in the cancer network. The overlapping genes were mainly enriched in cancer-related pathways, such as pathways in cancer (hsa05200), PI3K-AKT signaling pathway (has04151), focal adhesion (has04510), ECM-receptor interaction (hsa04512). The relevant positions of the corresponding genes in the pathway are marked with pink circles.

Candidate Homo sapiens genes, from OCR of the figure and alias matching: DES, TRA, TH, KIT, LAT
